# HypR regulon

Organism: Shewanella baltica OS155
Source: RegPrecise 3
Regulator type: Transcription factor
Regulation mode: activator (repressor)
Size: 1 genes in 1 operons
Method: comparative genomics reconstruction; positions are relative to the first gene's start codon

Regulated operons:
Operon putA
  Site: ATTGTATACAAA at -74 (score 5.4)
  putA (Sbal_3458): Proline dehydrogenase (EC 1.5.99.8) (Proline oxidase) / Delta-1-pyrroline-5-carboxylate dehydrogenase (EC 1.5.1.12)

Biological process: Proline and 4-hydrohyproline utilization
Effector: Proline; 4-hydroxyproline
Regulator family: GntR/Others
Regulator locus tag: Sbal_2633
Regulog: HypR - Shewanellaceae
